Top2 (Topoisomerase 2)
Drosophila melanogaster, DroID transcription factor to gene interactions

Targets from REDfly-18-JAN-11 (1):
Hsp70Ab
